EC 2.4.1.346: phosphatidyl-myo-inositol dimannoside synthase (BRENDA)
Synonyms: EC 2.4.1.57, GDP-mannose-dependent monoacylated alpha-(1-6)-phosphatidylinositol monomannoside mannosyltransferase, guanosine diphosphomannose-phosphatidyl-inositol alpha-mannosyltransferase, mannoslytransferase PimB', mannosyltransferase PimB, mannosyltransferase PimB', MgtA, MSMEG_4253, NCgl2106, PimB, pimB', Rv0557, Rv2188c
MetaCyc pathways: phosphatidylinositol mannoside biosynthesis

Guerin, M.E.; Kaur, D.; Somashekar, B.S.; Gibbs, S.; Gest, P.; Chatterjee, D.; Brennan, P.J.; Jackson, M. New insights into the early steps of phosphatidylinositol mannoside biosynthesis in mycobacteria: PimB is an essential enzyme of Mycobacterium smegmatis (2009), J. Biol. Chem., 284, 25687-25696.
Organisms: Mycolicibacterium smegmatis, Mycolicibacterium smegmatis ATCC 700084
Protein: pimB (A0R043) [Mycolicibacterium smegmatis, Mycolicibacterium smegmatis ATCC 700084]
Substrates and products: GDP-alpha-D-mannose + 2-O-alpha-D-mannosyl-1-phosphatidyl-1D-myo-inositol -> GDP + 2,6-di-O-alpha-D-mannosyl-1-phosphatidyl-1D-myo-inositol [Mycolicibacterium smegmatis, Mycolicibacterium smegmatis ATCC 700084]; GDP-Man + phosphatidyl-myo-inositol -> ? (assay at pH 7.5, 37°C, reaction stopped with CHCl3/CH3OH) [Mycolicibacterium smegmatis, Mycolicibacterium smegmatis ATCC 700084]; PimB specifically catalyzes the transfer of a mannopyranosyl residue to the 6-position of the myo-inositol ring of phosphatidylinositol [Mycolicibacterium smegmatis, Mycolicibacterium smegmatis ATCC 700084]
Activators (+): isopropyl-1-thio-beta-D-galactopyranoside [Mycolicibacterium smegmatis]
Function: physiological function (both mannosyltransferases PimA and PimB' (MSMEG_4253) recognize phosphatidyl-myo-inositol as a lipid acceptor. PimA specifically catalyzes the transfer of a mannopyranosyl residue to the 2-position of the myo-inositol ring of phosphatidylinositol, whereas PimB' exclusively transfers to the 6-position. PimB' can catalyze the transfer of a mannopyranosyl residue onto the phosphatidylinositol-monomannoside (PIM1) product of PimA, while PimA is unable in vitro to transfer mannopyranosyl onto the PIM1 product of PimB') [Mycolicibacterium smegmatis]
Localisation: membrane [Mycolicibacterium smegmatis]
pH optimum: 7.5 (assay at) [Mycolicibacterium smegmatis]
Temperature optimum: 37 °C (assay at) [Mycolicibacterium smegmatis]
Cloning: expression in Escherichia coli BL21 [Mycolicibacterium smegmatis]
Names used: mannoslytransferase PimB' [Mycolicibacterium smegmatis]; MSMEG_4253 [Mycolicibacterium smegmatis]; PimB [Mycolicibacterium smegmatis]

Batt, S.M.; Jabeen, T.; Mishra, A.K.; Veerapen, N.; Krumbach, K.; Eggeling, L.; Besra, G.S.; Fuetterer, K. Acceptor substrate discrimination in phosphatidyl-myo-inositol mannoside synthesis: structural and mutational analysis of mannosyltransferase Corynebacterium glutamicum PimB (2010), J. Biol. Chem., 285, 37741-37752.
Organisms: Corynebacterium glutamicum, Corynebacterium glutamicum DSM 20300
Protein: pimB (Q8NNK8) [Corynebacterium glutamicum, Corynebacterium glutamicum DSM 20300]
Substrates and products: GDP-alpha-D-mannopyranose + phosphatidyl-myo-inositol -> GDP + ? (attaches mannosyl selectively to the 6-OH of the inositol moiety) [Corynebacterium glutamicum]; GDP-alpha-D-mannose + 2-O-(6-O-acyl-alpha-D-mannosyl)-1-phosphatidyl-1D-myo-inositol -> GDP + 2-O-(6-O-acyl-alpha-D-mannosyl)-6-O-alpha-D-mannosyl-1-phosphatidyl-1D-myo-inositol [Corynebacterium glutamicum, Corynebacterium glutamicum DSM 20300]; GDP-alpha-D-mannose + 2-O-alpha-D-mannosyl-1-phosphatidyl-1D-myo-inositol -> GDP + 2,6-di-O-alpha-D-mannosyl-1-phosphatidyl-1D-myo-inositol [Corynebacterium glutamicum, Corynebacterium glutamicum DSM 20300]; PimB attaches the mannosyl moiety selectively to the 6-OH of the inositol moiety of phosphatidylinositol [Corynebacterium glutamicum, Corynebacterium glutamicum DSM 20300]
Variants: D13A (1.9% of wild type activity (blank has 0.5% activity)) [Corynebacterium glutamicum]; D13A (1.9% of wild-type activity) [Corynebacterium glutamicum]; D13N (1.5% of wild-type activity) [Corynebacterium glutamicum]; D13N (1.5% of wild type activity (blank has 0.5% activity)) [Corynebacterium glutamicum]; D13Y (0.3% of wild-type activity) [Corynebacterium glutamicum]; D13Y (0.3% of wild type activity (blank has 0.5% activity)) [Corynebacterium glutamicum]; E290D (2.9% of wild-type activity) [Corynebacterium glutamicum]; E290D (2.9% of wild type activity (blank has 0.5% activity)) [Corynebacterium glutamicum]; E290N (1.1% of wild-type activity) [Corynebacterium glutamicum]; E290N (1.1% of wild type activity (blank has 0.5% activity)) [Corynebacterium glutamicum]; E290Q (4.6% of wild-type activity) [Corynebacterium glutamicum]; E290Q (4.6% of wild type activity (blank has 0.5% activity)) [Corynebacterium glutamicum]; G123P (86.6% of wild type activity (blank has 0.5% activity)) [Corynebacterium glutamicum]; G123P (86.6% of wild-type activity) [Corynebacterium glutamicum]; G20W (3.2% of wild-type activity) [Corynebacterium glutamicum]; G20W (3.2% of wild type activity (blank has 0.5% activity)) [Corynebacterium glutamicum]; G291S (5.3% of wild type activity (blank has 0.5% activity)) [Corynebacterium glutamicum]; G291S (5.3% of wild-type activity) [Corynebacterium glutamicum]; H118S (0.7% of wild-type activity) [Corynebacterium glutamicum]; H118S (0.7% of wild type activity (blank has 0.5% activity)) [Corynebacterium glutamicum]; H120S (81.2% of wild type activity (blank has 0.5% activity)) [Corynebacterium glutamicum]; H120S (81.2% of wild-type activity) [Corynebacterium glutamicum]; I21A (2.0% of wild type activity (blank has 0.5% activity)) [Corynebacterium glutamicum]; I21A (2.0% of wild-type activity) [Corynebacterium glutamicum]; I21S (2.4% of wild-type activity) [Corynebacterium glutamicum]; I21S (2.4% of wild type activity (blank has 0.5% activity)) [Corynebacterium glutamicum]; K211Q (3.5% of wild type activity (blank has 0.5% activity)) [Corynebacterium glutamicum]; K211Q (3.5% of wild-type activity) [Corynebacterium glutamicum]; N12A (31.2% of wild type activity (blank has 0.5% activity)) [Corynebacterium glutamicum]; N12A (31.2% of wild-type activity) [Corynebacterium glutamicum]; Q22A (14.3% of wild-type activity) [Corynebacterium glutamicum]; Q22A (14.3% of wild type activity (blank has 0.5% activity)) [Corynebacterium glutamicum]; R206S (5.6% of wild-type activity) [Corynebacterium glutamicum]; R206S (5.6% of wild type activity (blank has 0.5% activity)) [Corynebacterium glutamicum]; R210S (8.7% of wild-type activity) [Corynebacterium glutamicum]; R210S (8.7% of wild type activity (blank has 0.5% activity)) [Corynebacterium glutamicum]; S205G (119.6% of wild type activity (blank has 0.5% activity)) [Corynebacterium glutamicum]; S205G (119.6% of wild-type activity) [Corynebacterium glutamicum]
Crystal structure: PEG 3350, pH 5.5 [Corynebacterium glutamicum]; structure of mannosyltransferase PimB in complex with nucleotide to a resolution of 2.0 A. Both the nucleotide conformation as well as the structural framework of the active site display flexibility [Corynebacterium glutamicum]
Cloning: expressed in Escherichia coli BL21(DE3) [Corynebacterium glutamicum]; expression in Escherichia coli [Corynebacterium glutamicum]
Purification: immobilized metal ion affinity chromatography (Ni2+) [Corynebacterium glutamicum]
Names used: mannosyltransferase PimB' [Corynebacterium glutamicum]; PimB [Corynebacterium glutamicum]

Mishra, A.; Klein, C.; Gurcha, S.; Alderwick, L.; Babu, P.; Hitchen, P.; Morris, H.; Dell, A.; Besra, G.; Eggeling, L. Structural characterization and functional properties of a novel lipomannan variant isolated from a Corynebacterium glutamicum pimB' mutant (2008), Antonie van Leeuwenhoek, 94, 277-287.
Organisms: Corynebacterium glutamicum, Corynebacterium glutamicum DSM 20300
Protein: pimB (Q8NNK8) [Corynebacterium glutamicum, Corynebacterium glutamicum DSM 20300]
Function: physiological function (disruption of gene NCgl2106 results in a mutant devoid of monoacylated phosphatidyl-myo-inositol dimannoside (Ac1PIM2) resulting in the accumulation of monoacylated phosphatidyl-myo-inositol monomannoside Ac1PIM1 and cessation of phosphatidyl-myo-inositol based lipomannan and lipoarabinomannan biosynthesis. The mutant syntheses a single novel lipoglycan possessing an alpha-D-glucopyranosyluronic acid-(1->3)-glycerol (GlcAGroAc2) based anchor which is then further glycosylated by 822 mannose residues, with Man1220GlcAGroAC2 molecular species being the most abundant) [Corynebacterium glutamicum]
Names used: GDP-mannose-dependent monoacylated alpha-(1-6)-phosphatidylinositol monomannoside mannosyltransferase [Corynebacterium glutamicum]; NCgl2106 [Corynebacterium glutamicum]; pimB' [Corynebacterium glutamicum]

Mishra, A.K.; Batt, S.; Krumbach, K.; Eggeling, L.; Besra, G.S. Characterization of the Corynebacterium glutamicum deltapimB deltamgtA double deletion mutant and the role of Mycobacterium tuberculosis orthologues Rv2188c and Rv0557 in glycolipid biosynthesis (2009), J. Bacteriol., 191, 4465-4472.
Organisms: Mycobacterium tuberculosis, Mycobacterium tuberculosis ATCC 25618
Protein: mgtA (P9WMY5), pimB (P9WMZ3) [Mycobacterium tuberculosis, Mycobacterium tuberculosis ATCC 25618]
Natural substrates and products: GDP-alpha-D-mannose + 2-O-(6-O-acyl-alpha-D-mannosyl)-1-phosphatidyl-1D-myo-inositol -> GDP + 2-O-(6-O-acyl-alpha-D-mannosyl)-6-O-alpha-D-mannosyl-1-phosphatidyl-1D-myo-inositol [Mycobacterium tuberculosis, Mycobacterium tuberculosis ATCC 25618]; GDP-alpha-D-mannose + 2-O-alpha-D-mannosyl-1-phosphatidyl-1D-myo-inositol -> GDP + 2,6-di-O-alpha-D-mannosyl-1-phosphatidyl-1D-myo-inositol [Mycobacterium tuberculosis, Mycobacterium tuberculosis ATCC 25618]
Substrates and products: enzyme accepts 1,2-di-O-C16/C18:1-(1->4)-(alpha-D-glucopyranosyluronic acid)-(1->3)-glycerol as equally efficient substrate [Mycobacterium tuberculosis, Mycobacterium tuberculosis ATCC 25618]
Function: physiological function (characterization of a PimB MgtA double deletion mutant. Gene product of Rv2188c acts as an Ac1PIM1:mannosyltransferase PimB and the product of Rv0557 acts as a GlcAGroAc2:mannosyltransferase MgtA) [Mycobacterium tuberculosis]
Names used: MgtA [Mycobacterium tuberculosis]; Rv0557 [Mycobacterium tuberculosis]; Rv2188c [Mycobacterium tuberculosis]

Schaeffer, M.L.; Khoo, K.H.; Besra, G.S.; Chatterjee, D.; Brennan, P.J.; Belisle, J.T.; Inamine, J.M. The pimB gene of Mycobacterium tuberculosis encodes a mannosyltransferase involved in lipoarabinomannan biosynthesis (1999), J. Biol. Chem., 274, 31625-31631.
Organisms: Mycobacterium tuberculosis, Mycobacterium tuberculosis H37Rv
Protein: mgtA (P9WMY5) [Mycobacterium tuberculosis, Mycobacterium tuberculosis H37Rv]
Substrates and products: GDP-alpha-D-mannose + 2-O-alpha-D-mannosyl-1-phosphatidyl-1D-myo-inositol -> GDP + 2,6-di-O-alpha-D-mannosyl-1-phosphatidyl-1D-myo-inositol [Mycobacterium tuberculosis, Mycobacterium tuberculosis H37Rv]
Inhibitors (-): D-mannosamine (does not bind directly or efficiently to the active site of the enzyme, but interferes indirectly with the enzymes access to GDP-Man) [Mycobacterium tuberculosis]
Localisation: membrane [Mycobacterium tuberculosis]
Subunits: x * 41200, calculated [Mycobacterium tuberculosis]
Molecular weight: 41200 Da (x * 41200, calculated) [Mycobacterium tuberculosis]
Cloning: expression in Escherichia coli and Mycoacterium smegmatis [Mycobacterium tuberculosis]
Names used: MgtA [Mycobacterium tuberculosis]; PimB [Mycobacterium tuberculosis]